(1-pentyl-1H-indol-3-yl)(2,2,3,3-tetramethylcyclopropyl)methanone
Mus musculus, Comparative Toxicogenomics Database, MeSH C586710

(1-pentyl-1H-indol-3-yl)(2,2,3,3-tetramethylcyclopropyl)methanone affects the activity of protein:
- Cyp1a1 (PMID 25374372)

Effects on cell and tissue processes:
- (1-pentyl-1H-indol-3-yl)(2,2,3,3-tetramethylcyclopropyl)methanone metabolite results in decreased locomotory behavior (PMID 28087785)
- (1-pentyl-1H-indol-3-yl)(2,2,3,3-tetramethylcyclopropyl)methanone results in decreased locomotory behavior (PMID 28087785)
- (1-pentyl-1H-indol-3-yl)(2,2,3,3-tetramethylcyclopropyl)methanone results in increased positive regulation of G protein-coupled receptor internalization, in HEK293 Cells (PMID 27194477)
- [(1-pentyl-1H-indol-3-yl)(2,2,3,3-tetramethylcyclopropyl)methanone results in increased positive regulation of G protein-coupled receptor internalization] which results in increased uptake of CNR2 protein, in HEK293 Cells (PMID 27194477)
- (1-pentyl-1H-indol-3-yl)(2,2,3,3-tetramethylcyclopropyl)methanone metabolite results in decreased response to heat, in Tail (PMID 28087785)
- (1-pentyl-1H-indol-3-yl)(2,2,3,3-tetramethylcyclopropyl)methanone results in decreased response to heat, in Tail (PMID 28087785)
- (1-pentyl-1H-indol-3-yl)(2,2,3,3-tetramethylcyclopropyl)methanone metabolite affects sensory perception of chemical stimulus, in Rectum (PMID 28087785)
- (1-pentyl-1H-indol-3-yl)(2,2,3,3-tetramethylcyclopropyl)methanone metabolite results in decreased temperature homeostasis, in Rectum (PMID 28087785)
- (1-pentyl-1H-indol-3-yl)(2,2,3,3-tetramethylcyclopropyl)methanone results in decreased temperature homeostasis, in Rectum (PMID 28087785)
